Mitochondrial Disruption by Amyloid Beta 42 Identified by Proteomics and Pathway Mapping
Mitochondrial Disruption by Amyloid Beta 42 Identified by Proteomics and Pathway Mapping. Patricia Sinclair, et al. Cells. 2021 Sep;10(9):2380. PMC8468661, F7

Cellular mechanisms of Aβ42 mediated calcium signaling. The subcellular distribution of calcium binding (black) and calcium associated (orange) proteins impacted by Aβ42.

Automatic matches of the figure's words to Homo sapiens gene names (unchecked): TRPV2, DSG3, ANO6, CPNE1, PKIA, EPB41, FKBP1A, MYL12A, MYH9, YWHAH, SLC25A12, SLC25A13, SLC25A24, LETM1, AFG3L2, PLA2G3, ALB, PPIA, VDAC1, VDAC2, SSR4, MYH14, CADPS2, FAT1, PAFAH1B1
